Drug: Iodohippurate sodium I 123 (USP)
KEGG drug D04568
Also called: Nephroflow (TN)

Properties:
Formula: C9H7INO3. Na
Exact mass: 322.9380
Mol weight: 327.05

Efficacy:
Diagnostic aid (renal function determination), Radioactive agent

Classification:
Anatomical Therapeutic Chemical (ATC) classification > V VARIOUS > V09 DIAGNOSTIC RADIOPHARMACEUTICALS > V09C RENAL SYSTEM > V09CX Other renal system diagnostic radiopharmaceuticals > V09CX01 Sodium iodohippurate (123I)

Comment:
ATC code: V09CX01

Cross-references:
CAS: 56254-07-0
PubChem: 47206412
LigandBox: D04568
